One subsystem of Dikicioglu2018 - Genome-scale metabolic model of Saccharomyces cerevisiae including comprehensive iron metabolism network (BioModels MODEL1709260000), a genome-scale metabolic model of Saccharomyces cerevisiae S288C: 11 reactions and 14 genes.
The model assigns no subsystems; reactions are grouped by the KEGG pathway of their KEGG reaction, so a group may be only a fragment of its pathway.

1. 2-dehydropantoate 2-reductase
   2-dehydropantoate + H+ + NADPH -> (R)-pantoate + NADP(+)  (cytoplasm)
   Genes: PAN5 [YHR063C]
   KEGG R02472

2. pantothenate synthase
   (R)-pantoate + ATP + beta-alanine -> (R)-pantothenate + AMP + diphosphate + H+  (cytoplasm)
   Genes: PAN6 [YIL145C]
   KEGG R02473

3. pantothenate kinase
   (R)-pantothenate + ATP -> (R)-4'-phosphopantothenic acid + ADP + H+  (cytoplasm)
   Genes: CAB1 [YDR531W]
   KEGG R03018

4. phosphopantothenate-cysteine ligase
   (R)-4'-phosphopantothenic acid + CTP + L-cysteine -> CMP + diphosphate + H+ + N-[(R)-4-phosphonopantothenoyl]-L-cysteine  (cytoplasm)
   Genes: CAB2 [YIL083C]
   KEGG R04231

5. phosphopantothenoylcysteine decarboxylase
   H+ + N-[(R)-4-phosphonopantothenoyl]-L-cysteine -> carbon dioxide + pantetheine 4'-phosphate  (cytoplasm)
   Genes: (CAB3 [YKL088W] and SIS2 [YKR072C] and VHS3 [YOR054C]) or (CAB3 [YKL088W] and SIS2 [YKR072C]) or (CAB3 [YKL088W] and VHS3 [YOR054C]) or CAB3 [YKL088W]
   KEGG R03269

6. pantetheine-phosphate adenylyltransferase
   ATP + H+ + pantetheine 4'-phosphate -> 3'-dephospho-CoA + diphosphate  (cytoplasm)
   Genes: CAB4 [YGR277C]
   Evidence: PMID 19266201
   KEGG R03035

7. acetolactate synthase
   H+ + 2 pyruvate -> 2-acetyllactic acid + carbon dioxide  (mitochondrion)
   Genes: (ILV6 [YCL009C] and ILV2 [YMR108W]) or ILV2 [YMR108W]
   Evidence: PMID 8972574
   KEGG R00006

8. dephospho-CoA kinase
   3'-dephospho-CoA + ATP -> ADP + coenzyme A + H+  (mitochondrion)
   Genes: CAB5 [YDR196C]
   KEGG R00130

9. valine transaminase
   2-oxoglutarate + L-valine <-> 3-methyl-2-oxobutanoate + L-glutamate  (cytoplasm)
   Genes: BAT2 [YJR148W]
   Evidence: PMID 9748245
   KEGG R01214

10. valine transaminase, mitochondiral
   2-oxoglutarate + L-valine <-> 3-methyl-2-oxobutanoate + L-glutamate  (mitochondrion)
   Genes: BAT1 [YHR208W]
   Evidence: PMID 9748245
   KEGG R01214

11. 3-methyl-2-oxobutanoate hydroxymethyltransferase
   3-methyl-2-oxobutanoate + 5,10-methylenetetrahydrofolate + H2O -> 2-dehydropantoate + THF  (mitochondrion)
   Genes: ECM31 [YBR176W]
   KEGG R01226

Subsystem: Pantothenate and CoA biosynthesis